Reaction catalysed:
- Transfers an alpha-D-glucosyl residue in a (1->4)-alpha-D-glucan to the primary hydroxy group of glucose, free or combined in a (1->4)-alpha-D-glucan

Swiss-Prot proteins (1 in 1 organisms):
- Sporosarcina globispora (Bacillus globisporus): ctsZ (Q8RQU9)

This is EC 2.4.1.24, 1,4-alpha-glucan 6-alpha-glucosyltransferase.
Other names: oligoglucan-branching glycosyltransferase
Class: Transferases (EC 2.-.-.-) > Glycosyltransferases (EC 2.4.-.-) > Hexosyltransferases (EC 2.4.1.-)
